Organism: Homo sapiens

Regulation collected from pathway and interaction resources:
1. ATM (Serine-protein kinase ATM) acts on [this gene product] [SPIKE; PMID 17525332]
2. FOXP3 (Forkhead box protein P3) regulates transcription of [this gene product] [HTRIdb; PMID 20554955]
3. hsa-miR-125b targets the mRNA of [this gene product] [miRTarBase; PMID 32152226]
4. Binding partners, no direction known: ARMC7 [HPRD, HuRI, IntAct, SPIKE; PMID 16189514, 25416956, 16713569]; EWSR1 [HPRD, SPIKE; PMID 16189514, 16713569]; GIN1 [HPRD, SPIKE; PMID 16189514]; ITCH [HINT, HPRD; PMID 16055720, 35271311]; KLHL12 [ELM, HPRD, SPIKE; PMID 16189514, 16713569]; NCK2 [HPRD, HuRI, SPIKE; PMID 16189514, 16713569]; NUDT21 [DIP, HINT, HPRD, HuRI, IntAct, SPIKE; PMID 21295486, 15169763, 17172643, 22960638, 33961781, 35177536, 35271311, 16189514, 32296183, 16713569]; PLSCR1 [HPRD, InnateDB, SPIKE; PMID 16189514, 16713569]; PPIL1 [HINT, IntAct; PMID 35271311, 25416956]; RNPS1 [HINT, IntAct, SPIKE; PMID 17353931, 35271311, 17145710]; UBAC1 [HPRD, SPIKE; PMID 16189514, 16713569]; UBQLN4 [HPRD, SPIKE; PMID 16713569]; WBP4 [DOMINO, SPIKE; PMID 16055720]; WWOX [DOMINO, HINT, HuRI, SPIKE; PMID 16055720]; WWP1 [HINT, HPRD, InnateDB, IntAct, SPIKE; PMID 33961781, 35271311, 16189514, 19447967, 16713569]; WWP2 [HINT, HPRD, IntAct, SPIKE; PMID 33961781, 35271311, 16189514, 16713569]

Intercellular roles and location: intracellular

Target: CPSF6
Identifier: Q16630
Protein name: Cleavage and polyadenylation specificity factor subunit 6